Pathway figure: Theoretical concept of combined application of checkpoint blockade therapy and DGK-inhibition
Paper: DGK-α: A Checkpoint in Cancer-Mediated Immuno-Inhibition and Target for Immunotherapy. Elfriede Noessner. Front Cell Dev Biol. 2017;5:16. PMC5335622, F2
Possible Homo sapiens genes, matched automatically to the figure's text: CD28, LCK, ZAP70, IFNG

Caption: Theoretical concept of combined application of checkpoint blockade therapy and DGK-inhibition. (A) Functional unresponsiveness of TILs in the tumor milieu may have different mutually non-exclusive causes: (i) Ligation of PD-1 on T cells by tumor expressed PD-L1 may cause recruitment of phosphatase SHP2 and subsequent dephosphorylation of the TCR proximal signal transmitter Lck as well as attenuation of AKT-signaling. Consequently, signals initiated by TCR-peptide/MHC recognition intended to activate T-cell effector function (degranulation leading to lysis of target cells as well as IFNγ) are interrupted. The signal interruption through PD-1/PD-L1 classically occurs as a consequence of T-cell exhaustion. (ii) Anergy is another mechanism of T-cell silencing. The underlying cause is upregulated diacylglycerol kinase (DGK), in T cells mainly DGK-α and DGK-ζ. DGKs metabolize diacylglycerol (DAG) to phosphatidic acid (PA) lowering DAG levels which are necessary to activate TCR distal signaling through Ras/ERK. The ERK pathway is critically import for the degranulation process that delivers lytic proteins into the target cell for target cell death. (B) De-blocking the exhaustion pathway through checkpoint antibodies (anti-PD-1/PD-L1) releases the proximal brake at the TCR-associated molecules (Lck- and AKT-phosphorylation); however, distal brakes through DGK may still be active (blocked ERK pathway and attenuated PKC- and NFκB-activation) preventing full activation of the T cell‘s antitumor functions (degranulation, IFNγ). (C) Combined treatment with checkpoint antibodies and DGK-inhibitor may be required to open the signaling cascade fully, allowing effector function.
